iJN1463: Formaldehyde Metabolism
Organism: Pseudomonas putida KT2440
6 reactions and 13 genes.

reaction | equation | compartment | EC | gene rule | PMID
FALDM: Formaldehyde dismutase | 2 Formaldehyde + H2O ⇌ Formate + H+ + Methanol | cytosol | - | fdhA | -
FDH: Formate dehydrogenase | Formate + Nicotinamide adenine dinucleotide → CO2 + Nicotinamide adenine dinucleotide - reduced | cytosol | 1.2.1.2 | (PP_2183 and PP_2184 and PP_2185 and PP_2186) or (fdoG and fdoH and fdoI and fdhE) | -
ALDD1: Aldehyde dehydrogenase  formaldehyde  NAD | Formaldehyde + H2O + Nicotinamide adenine dinucleotide → Formate + 2 H+ + Nicotinamide adenine dinucleotide - reduced | cytosol | 1.2.1.46 | fdhA or ybdR | -
FALDH2: Formaldehyde dehydrogenase | Hydroxymethylglutathione + Nicotinamide adenine dinucleotide ⇌ S-Formylglutathione + H+ + Nicotinamide adenine dinucleotide - reduced | cytosol | 1.1.1.284 | frmA | -
SFGTHi: S-Formylglutathione hydralase | S-Formylglutathione + H2O → Formate + Reduced glutathione + H+ | cytosol | 3.1.2.12 | frmC | -
FALGTHLs: Formaldehyde glutathione ligase (spontaneous) | Formaldehyde + Reduced glutathione ⇌ Hydroxymethylglutathione | cytosol | 4.4.1.22 | PP_s0001 | -